Pathway figure: Skin Cancer by the Stimulator of Interferon Genes
Paper: Modulation of Skin Cancer by the Stimulator of Interferon Genes. Max Oscherwitz, et al. Genes (Basel). 2023 Sep;14(9):1794. PMC10530941, F1

Caption: Biological functions of cGAS-STING intracellular pathway.
